Reaction: (2E)-2-hydroxypenta-2,4-dienoate (MNXM1107795) + H(+) (MNXM1) + acetate (MNXM26) = 2-Hydroxy-6-oxo-hept-2,4-dienoate (MNXM1363902) + H2O (WATER)
Mass and charge balanced.
Compounds:
- (2E)-2-hydroxypenta-2,4-dienoate (MNXM1107795; chebi:60886), C5H5O3, charge -1, SMILES C=C/C=C(/O)C(=O)[O-]
- H(+) (MNXM1; mnx:PROTON), H, charge 1, SMILES [H+]
- acetate (MNXM26; chebi:30089), C2H3O2, charge -1, SMILES CC(=O)[O-]
- 2-Hydroxy-6-oxo-hept-2,4-dienoate (MNXM1363902; seedM:cpd03715), C7H7O4, charge -1, SMILES CC(=O)CC=CC(=O)C(=O)[O-]
- H2O (WATER; mnx:WATER), H2O, charge 0, SMILES [H]O[H]

The same reaction in each source database:
- ModelSEED: Acetate + H+ + Oxopent-4-enoate = H2O + 2-Hydroxy-6-oxo-hept-2,4-dienoate

Names: R05138; 2-hydroxymuconic semi-aldehyde (m-xylene)
EC numbers: 3.7.1.-
Source identifiers: ModelSEED rxn03486
MetaNetX MNXR195459
